Pathway: ergosterol biosynthesis
Organism: Pyricularia oryzae (strain Y34) (Rice blast fungus) (Magnaporthe oryzae)

Class: Steroid metabolism

Sub-pathway: ergosterol from zymosterol
Step 1 of 5: Sterol 24-C-methyltransferase, gene ERG6, UniProt L7IP31, EC 2.1.1.41
  zymosterol + S-adenosyl-L-methionine = fecosterol + S-adenosyl-L-homocysteine + H(+) [RHEA:21128]
